Left side:
- (9Z,12Z,15Z)-octadecatrienoyl-CoA [α-linolenoyl-CoA(4−)]: CHEBI:74034; formula C39H60N7O17P3S, charge -4; SMILES CC/C=C\C/C=C\C/C=C\CCCCCCCC(=O)SCCNC(=O)CCNC(=O)[C@H](O)C(C)(C)COP(=O)([O-])OP(=O)([O-])OC[C@H]1O[C@@H](n2cnc3c(N)ncnc32)[C@H](O)[C@@H]1OP(=O)([O-])[O-]
- 1-(9Z-octadecenoyl)-sn-glycero-3-phosphocholine [1-O-oleoyl-sn-glycero-3-phosphocholine]: CHEBI:28610; formula C26H52NO7P, charge 0; SMILES CCCCCCCC/C=C\CCCCCCCC(=O)OC[C@@H](O)COP(=O)([O-])OCC[N+](C)(C)C
Right side:
- 1-(9Z-octadecaenoyl)-2-(9Z,12Z,15Z-octadecatrienoyl)-sn-glycero-3-phosphocholine [1-[(9Z)-octadecenoyl]-2-[(9Z,12Z,15Z)-octadecatrienoyl]-sn-glycero-3-phosphocholine]: CHEBI:86133; formula C44H80NO8P, charge 0; SMILES CC/C=C\C/C=C\C/C=C\CCCCCCCC(=O)O[C@H](COC(=O)CCCCCCC/C=C\CCCCCCCC)COP(=O)([O-])OCC[N+](C)(C)C
- CoA [coenzyme A(4−)]: CHEBI:57287; formula C21H32N7O16P3S, charge -4; SMILES CC(C)(COP(=O)([O-])OP(=O)([O-])OC[C@H]1O[C@@H](n2cnc3c(N)ncnc32)[C@H](O)[C@@H]1OP(=O)([O-])[O-])[C@@H](O)C(=O)NCCC(=O)NCCS
Reaction SMILES (left to right): CC/C=C\C/C=C\C/C=C\CCCCCCCC(=O)SCCNC(=O)CCNC(=O)[C@H](O)C(C)(C)COP(=O)([O-])OP(=O)([O-])OC[C@H]1O[C@@H](N2C=NC3=C2N=CN=C3N)[C@H](O)[C@@H]1OP(=O)([O-])[O-].CCCCCCCC/C=C\CCCCCCCC(=O)OC[C@@H](O)COP(=O)([O-])OCC[N+](C)(C)C>>CC/C=C\C/C=C\C/C=C\CCCCCCCC(=O)O[C@H](COC(=O)CCCCCCC/C=C\CCCCCCCC)COP(=O)([O-])OCC[N+](C)(C)C.CC(C)(COP(=O)([O-])OP(=O)([O-])OC[C@H]1O[C@@H](N2C=NC3=C2N=CN=C3N)[C@H](O)[C@@H]1OP(=O)([O-])[O-])[C@@H](O)C(=O)NCCC(=O)NCCS
Status: approved, chemically balanced.

Enzymes curated in Swiss-Prot (2 proteins, 1 organisms):
- Arabidopsis thaliana (Mouse-ear cress): LPCAT1, Lysophospholipid acyltransferase 1 (F4IDU4; physiological direction left-to-right; experimental; PMID:24189065); LPCAT2, Lysophospholipid acyltransferase 2 (Q9CAN8; physiological direction left-to-right; experimental; PMID:24189065)

Literature: PMID:24189065

These participants make up RHEA:56408: (9Z,12Z,15Z)-octadecatrienoyl-CoA + 1-(9Z-octadecenoyl)-sn-glycero-3-phosphocholine = 1-(9Z-octadecaenoyl)-2-(9Z,12Z,15Z-octadecatrienoyl)-sn-glycero-3-phosphocholine + CoA
